Alanine and Aspartate Metabolism in Escherichia coli HS
Subsystem of iEcHS_1320, a genome-scale metabolic model of Escherichia coli HS. It holds 10 reactions and 13 genes.

- L-Alanine <-> D-Alanine in the cytosol. Alanine racemase (EC 5.1.1.1), encoded by alr1 or alr2.
- D-Alanine + FAD + H2O -> FADH2 + Ammonium + Pyruvate in the cytosol. D-Amino acid dehydrogenase (EC 1.4.99.1), encoded by dadA.
- 2-Oxoglutarate + L-Alanine <-> L-Glutamate + Pyruvate in the cytosol. L-alanine transaminase (EC 2.6.1.2), encoded by EcHS_A2439 or EcHS_A2516.
- 2-Oxoglutarate + L-Aspartate <-> L-Glutamate + Oxaloacetate in the cytosol. Aspartate transaminase (EC 2.6.1.1), encoded by aspC.
- L-Asparagine + H2O -> L-Aspartate + Ammonium in the periplasm. L-asparaginase (EC 3.5.1.38, 3.5.5.4, 3.5.1.1), encoded by ansB.
- 3-Methyl-2-oxobutanoate + L-Alanine -> Pyruvate + L-Valine in the cytosol. Valine-pyruvate aminotransferase (EC 2.6.1.66), encoded by EcHS_A3775.
- L-Asparagine + H2O -> L-Aspartate + Ammonium in the cytosol. L-asparaginase (EC 3.5.1.38, 3.5.5.4, 3.5.1.1), encoded by ansA or EcHS_A0886.
- L-Aspartate + ATP + L-Glutamine + H2O -> AMP + L-Asparagine + L-Glutamate + H+ + Diphosphate in the cytosol. Asparagine synthase (glutamine-hydrolysing) (EC 6.3.5.4), encoded by asnB.
- L-Aspartate + ATP + Ammonium -> AMP + L-Asparagine + H+ + Diphosphate in the cytosol. Asparagine synthetase (EC 6.3.1.1, 6.3.5.4), encoded by asnA.
- L-Aspartate -> Fumarate + Ammonium in the cytosol. L-aspartase (EC 4.3.1.1), encoded by aspA.

Genes: alr1, alr2, EcHS_A2439, EcHS_A2516, ansA, EcHS_A0886, ansB, asnB, asnA, aspA, aspC, dadA, EcHS_A3775